Glycolysis / Gluconeogenesis in an organism that the file does not name
Subsystem of OptFlux repository model iCyh755, a genome-scale metabolic model of an organism that the file does not name. It holds 18 reactions and 21 genes.
The model file names no subsystems; reactions are grouped by the subsystem or pathway that their identifiers have in BiGG, VMH, KEGG or MetaCyc, so a group may be only a fragment of its pathway.

1. phosphofructokinase, EC 2.7.1.11
   ATP + D-fructose-6-phosphate => H+ + ADP + D-fructose-1,6-bisphosphate  (cytosol)
   Genes: Cyan8802_0186 or Cyan8802_3979

2. 2-Phospho-D-glycerate hydro-lyase, EC 4.2.1.11
   2-Phospho-D-glycerate <=> H2O + Phosphoenolpyruvate  (cytosol)
   Genes: Cyan8802_1705

3. ATP:pyruvate O2-phosphotransferase, EC 2.7.1.40
   H+ + ADP + Phosphoenolpyruvate => Pyruvate + ATP  (cytosol)
   Genes: Cyan8802_2305 or Cyan8802_3524

4. pyruvate:thiamin diphosphate acetaldehydetransferase, EC 1.2.4.1
   CO2 + 2-Hydroxyethyl-ThPP <=> Pyruvate + H+ + TPP  (cytosol)
   Genes: Cyan8802_4191 and Cyan8802_3213

5. Ethanol:NADP+ oxidoreductase, EC 1.1.1.2
   NADP + Ethanol <=> H+ + NADPH + Acetaldehyde  (cytosol)
   Genes: Cyan8802_2527

6. Acetaldehyde:NAD+ oxidoreductase, EC 1.2.1.3
   H2O + NAD + Acetaldehyde => NADH + 2 H+ + Acetate  (cytosol)
   Genes: Cyan8802_0334 or Cyan8802_1556

7. Acetate:CoA ligase (AMP-forming), EC 6.2.1.1
   ATP + Acetate + CoA => PPi + AMP + Acetyl-CoA  (cytosol)
   Genes: Cyan8802_2604

8. acetyl-CoA:enzyme N6-(dihydrolipoyl)lysine S-acetyltransferase, EC 2.3.1.12
   Acetyl-CoA + Dihydrolipoamide <=> CoA + S-Acetyldihydrolipoamide  (cytosol)
   Genes: Cyan8802_1261

9. Acetaldehyde:NADP+ oxidoreductase, EC 1.2.1.4
   H2O + NADP + Acetaldehyde => 2 H+ + NADPH + Acetate  (cytosol)
   Genes: Cyan8802_0334 or Cyan8802_1556

10. 2-Phospho-D-glycerate 2,3-phosphomutase, EC 5.4.2.1
   2-Phospho-D-glycerate <=> 3-Phosphoglycerate  (cytosol)
   Genes: Cyan8802_2315 or Cyan8802_3590

11. ATP:3-phospho-D-glycerate 1-phosphotransferase, EC 2.7.2.3
   ATP + 3-Phosphoglycerate <=> ADP + 1,3-Bisphospho-D-glycerate  (cytosol)
   Genes: Cyan8802_4417

12. D-Glyceraldehyde-3-phosphate:NAD+ oxidoreductase(phosphorylating), EC 1.2.1.12
   NADH + H+ + 1,3-Bisphospho-D-glycerate => NAD + Phosphate + Glyceraldehyde3-phosphate  (cytosol)
   Genes: Cyan8802_1697

13. D-Glyceraldehyde-3-phosphate ketol-isomerase, EC 5.3.1.1
   Glyceraldehyde3-phosphate <=> Glycerone-phosphate  (cytosol)
   Genes: Cyan8802_2499

14. D-Glyceraldehyde-3-phosphate:NADP+ oxidoreductase(phosphorylating), EC 1.2.1.13
   H+ + NADPH + 1,3-Bisphospho-D-glycerate => Phosphate + NADP + Glyceraldehyde3-phosphate  (cytosol)
   Genes: Cyan8802_1697

15. ATP:oxaloacetate carboxy-lyase (transphosphorylating), EC 4.1.1.49
   Oxaloacetate + ATP => ADP + CO2 + Phosphoenolpyruvate  (cytosol)
   Genes: Cyan8802_4079

16. 2-(alpha-Hydroxyethyl)thiamine diphosphate:lipoamide, EC 1.2.4.1
   Lipoamide + 2-Hydroxyethyl-ThPP => TPP + S-Acetyldihydrolipoamide  (cytosol)
   Genes: Cyan8802_4191 and Cyan8802_3213

17. glycogen phosphorylase, EC 2.4.1.1
   5 Phosphate + Glycogen => H2O + 5 Glucose-1-phosphate  (cytosol)
   Genes: Cyan8802_2385 or Cyan8802_2722

18. alpha-D-Glucose 1-phosphate 1,6-phosphomutase, EC 5.4.2.2
   Glucose-1-phosphate <=> D-glucose-6-phosphate  (cytosol)
   Genes: Cyan8802_2833

Genes: Cyan8802_0186, Cyan8802_3979, Cyan8802_2305, Cyan8802_3524, Cyan8802_1705, Cyan8802_0334, Cyan8802_1556, Cyan8802_2527, Cyan8802_2833, Cyan8802_2499, Cyan8802_1697, Cyan8802_4417, Cyan8802_2315, Cyan8802_3590, Cyan8802_4191, Cyan8802_3213, Cyan8802_2604, Cyan8802_4079, Cyan8802_1261, Cyan8802_2385, Cyan8802_2722